1-18:0-2-18:2-phosphatidate (cpd25124) in ModelSEED biochemistry

formula C39H71O8P, charge -2, mass 700.0; SMILES CCCCC/C=C\C/C=C\CCCCCCCC(=O)O[C@H](COC(=O)CCCCCCCCCCCCCCCCC)COP(=O)([O-])[O-]; InChIKey QYYWMYCDFOLKKH-DAKWMOBOSA-L

Synonyms: (2R)-2-[(9Z,12Z)-octadeca-9,12-dienoyloxy]-3-(octadecanoyloxy)propyl phosphate; (2R)-2-[(9Z,12Z)-octadeca-9,12-dienoyloxy]-3-(stearoyloxy)propyl phosphate; 1-18:0-2-18:2-phosphatidic acid; 1-octadecanoyl-2-(9Z, 12Z-octadecadienoyl)-sn-glycero 3-phosphate; 1-octadecanoyl-2-(9Z, 12Z-octadecadienoyl)-sn-glycero-3-phosphate; 1-octadecanoyl-2-(9Z,12Z)-octadecadienoyl-sn-glycero-3-phosphate(2-); 1-octadecanoyl-2-(9Z,12Z-octadecadienoyl)-sn-glycero-3-phosphate; 18:0-18:2-PA

MetaCyc CPD-8267; ChEBI 77098

Formed in:
- H2O [inside] + ATP [inside] + 1-18:0-2-18:2-phosphatidate [inside] => ADP [inside] + Phosphate [inside] + H+ [inside] + 1-18:0-2-18:2-phosphatidate [outside] (rxn18231, EC 3.6.3.1)
- ATP + 1-octadecanoyl-2-(9Z,12Z)-octadecadienoyl-sn-glycerol <=> ADP + H+ + 1-18:0-2-18:2-phosphatidate (rxn51151)
- Linoleoyl-CoA + 1-octadecanoyl-sn-glycerol 3-phosphate <=> CoA + 1-18:0-2-18:2-phosphatidate (rxn53867)
Consumed in:
- H2O + 1-18:0-2-18:2-phosphatidate => Phosphate + 1-octadecanoyl-2-(9Z,12Z)-octadecadienoyl-sn-glycerol (rxn51697)
- CTP + H+ + 1-18:0-2-18:2-phosphatidate <=> PPi + 1-octadecanoyl-2-(9Z,12Z-octadecadienoyl)-sn-glycero-3-cytidine-5'-diphosphate (rxn52133)